Curated chemical-gene interactions, Comparative Toxicogenomics Database
Organism: Homo sapiens

Interactions in context:
- COMT affects the susceptibility to the compound (PMID 23748253)

Compound: Analgesics, Opioid (MeSH D000701)
